1,1'-dihydroxy-1,1',2,2'-tetrahydroneurosporene (cpd23499) in ModelSEED biochemistry

formula C40H62O2, charge 0, mass 574.0; SMILES CC(/C=C/C=C(C)/C=C/C=C(\C)CCCC(C)(C)O)=C\C=C\C=C(C)\C=C\C=C(/C)CC/C=C(\C)CCCC(C)(C)O; InChIKey YBUVIHJIZVAODP-ZDVIUYNHSA-N

Synonyms: 1,1',2,2',7,8-hexahydro-psi,psi-carotene-1,1'-diol; 1,1'-dihydroxy-neurosporene; Dihydroxyneurosporene; OH-Chloroxanthin

MetaCyc CPD-12626; ChEBI 138076

Consumed in:
- 1,1'-dihydroxy-1,1',2,2'-tetrahydroneurosporene <=> H2O + Chloroxanthin (rxn23131, EC 4.2.1.131)
- 1,1'-dihydroxy-1,1',2,2'-tetrahydroneurosporene + Sulfur-Acceptors <=> 2 H+ + Donor-H2 + 1'-hydroxy-demethylspheroidene (rxn54647)